# RAN-RANGRF, nuclear-protein import complex
Organism: Homo sapiens
Complex Portal accession: CPX-26761
Also called: RanGTPase complex; Nuclear import protein complex; MOG1-RAN coplex
Assembly: Heterodimer

Nuclear-protein import complex. RANGRF binds GTP-loaded RAN, altering its nucleotide-binding properties thereby controlling the direction of nuclear protein import and export. The directionality of transport is based on nuclear RAN being primarily GTP-bound and cytoplasmic RAN mainly GDP-bound.

Properties: RANGRF binding remodels the switch regions of RAN, destabilizing the nucleotide-binding site; destabilization of the nucleotide-binding site increases nucleotide dissociation from RAN, preventing kinetic trapping and enabling efficient progression of the Ran GTPase cycle required for nuclear transport.

Gene Ontology: nucleus (GO:0005634); GTPase activity (GO:0003924); regulation of nucleocytoplasmic transport (GO:0046822); GTP binding (GO:0005525); GTPase complex (GO:1905360)

Components:
- RAN (GTP-binding nuclear protein Ran, UniProt P62826), 1 copy
- RANGRF (Ran guanine nucleotide release factor, UniProt Q9HD47), 1 copy

EC: 3.6.5
Rhea reactions: RHEA:19669
Evidence: biological system reconstruction evidence based on inference from background scientific knowledge used in manual assertion (ECO:0005547)
References: PMID 10811801, PMID 11290418, PMID 29040603